N(7)-methylguanine-tRNA biosynthesis in Neisseria meningitidis serogroup C (strain 053442)

Class: tRNA modification

Member: tRNA (guanine-N(7)-)-methyltransferase, gene trmB (NMCC_1243), UniProt A9LZQ8, EC 2.1.1.33
  guanosine(46) in tRNA + S-adenosyl-L-methionine = N(7)-methylguanosine(46) in tRNA + S-adenosyl-L-homocysteine [RHEA:42708]
  Function: Catalyzes the formation of N(7)-methylguanine at position 46 (m7G46) in tRNA.
  Evidence for the pathway: by sequence model
